# NrdR regulon

Organism: Xanthomonas campestris pv. campestris str. ATCC 33913
Source: RegPrecise 3
Regulator type: Transcription factor
Regulation mode: repressor
Size: 4 genes in 1 operons
Method: comparative genomics reconstruction; positions are relative to the first gene's start codon

Regulated operons:
- nrdA-nrdB-XCC3984-trxA. Sites: TTCCCACATTATGTGT at -414 (score 4.6); CCCCACTATCTTGGGG at -382 (score 5.6). Genes: nrdA (XCC3986): Ribonucleotide reductase of class Ia (aerobic), alpha subunit (EC 1.17.4.1); nrdB (XCC3985): Ribonucleotide reductase of class Ia (aerobic), beta subunit (EC 1.17.4.1); XCC3984: putative flavodoxin; trxA (XCC3983): Thioredoxin.

Biological process: Deoxyribonucleotide biosynthesis
Effector: Deoxyribonucleotides
Regulator family: NrdR
Regulator locus tag: XCC0691
Regulog: NrdR - Xanthomonadales
